Pathway figure: Childhood Obesity – 2010: Progress and Challenges
Paper: Childhood Obesity – 2010: Progress and Challenges. Joan C. Han, et al. Lancet. ;375(9727):1737-1748. PMC3073855, Figure 1
Possible Homo sapiens genes, matched automatically to the figure's text: POMC, CPE, AGRP, NPY, BDNF, CRH, TRH, PYY

Caption: Since the discovery of leptin, understanding of the mechanisms that control energy balance has rapidly advanced. Unfortunately, except for leptin replacement therapy in a handful of leptin deficient individuals, there is yet to emerge any interventions that effectively prevent or treat obesity in the general population. Both insulin and leptin are secreted in proportion to body fatness and serve as adiposity signals, acting on the same neurons of the hypothalamic arcuate nucleus to regulate energy homeostasis. Ghrelin, which is secreted by the stomach and duodenum, serves as a hunger signal at the hypothalamus and brainstem, while other peptides secreted by the GI tract, including PYY, act as satiation signals. The ligands leptin, POMC, , CART, and BDNF,, the receptors for leptin, , melanocortins,– and BDNF, and the enzyme PC1, have been found to have function-altering mutations associated with obesity in children. Mutations in the ligands and receptors for NPY, AGRP, CPE,, and MCH have been found to alter energy balance in rodents, but have not been as convincingly shown to be associated with human obesity. Lines with arrowheads indicate stimulatory action. Lines ending with a perpendicular end-block indicate inhibitory action. Abbreviations: GI, gastrointestinal; PYY, peptide YY, IR, insulin receptor; LR, leptin receptor, NPY, neuropeptide Y; AGRP, agouti-related protein; POMC, pro-opiomelanocortin; CART, cocaine-amphetamine related transcript; PC1, prohormone convertase 1; CPE, carboxypeptidase E; MSH, melanocyte stimulating hormone; TRH, thyrotropin-releasing hormone; MCH, melanin concentrating hormone; GABA, gamma amino butyric acid; BDNF, brain-derived neurotrophic factor; TrkB, tyrosine kinase receptor B.
